MNXR204544: reaction in the MetaNetX namespace

Reaction: deoxy-fluvastatin-dinor [side 1] = deoxy-fluvastatin-dinor [side 2]
Mass and charge balanced. Transport between compartments.
Compounds:
- deoxy-fluvastatin-dinor (MNXM1582304; vmhM:deoxfvs), C22H21FNNaO2, charge 0, SMILES CC(C)N1C2=CC=CC=C2C(C2=CC=C(F)C=C2)=C1C=CCCC(=O)[O-].[Na+]

The same reaction in each source database:
- VMH DEOXFVSitx: deoxy-fluvastatin-dinor [cytosol] => deoxy-fluvastatin-dinor [peroxisome]
- VMH DEOXFVStev: deoxy-fluvastatin-dinor [cytosol] => deoxy-fluvastatin-dinor [extracellular]
